A compound

Properties:
Formula: C18H22N2
Exact mass: 266.1783
Mol weight: 266.38

The compound described above: Cyclizine
KEGG compound C06930

Comment:
Same as: D03621

Cross-references:
CAS: 82-92-8
PubChem: 9147
ChEBI: 3994
NIKKAJI: J4.621C
